Enzyme: Deleted entry
EC 3.4.99.2
Class: Hydrolases > Acting on peptide bonds (peptidases) > Endopeptidases of unknown catalytic mechanism (sub-subclass is currently empty)

[Comment]
* Deleted entry: agavain

[History]
* EC 3.4.99.2 created 1972, deleted 1992
